5-n-butyl-pyrazolo(1,5-a)pyrimidine
Homo sapiens, Comparative Toxicogenomics Database, MeSH C547858

5-n-butyl-pyrazolo(1,5-a)pyrimidine metabolite binds to protein:
- CAT, CYP1A2, CYP2C19, CYP2C9, CYP2D6, CYP3A4, EGLN2 (PMID 19928966)

Interactions in context:
- CYP1A2 protein results in increased glutathionylation of 5-n-butyl-pyrazolo(1,5-a)pyrimidine (PMID 19928966)
- CYP1A2 protein results in increased glutathionylation of and results in increased activity of 5-n-butyl-pyrazolo(1,5-a)pyrimidine (PMID 19928966)
- CYP1A2 protein results in increased metabolism of 5-n-butyl-pyrazolo(1,5-a)pyrimidine (PMID 19138062)
